Usf2: innate immunity interactions
Curated in InnateDB. Organism: Mus musculus.

Usf2 interacts with App (physical association; App dna). chromatin immunoprecipitation assay, neuroblast, neuroblastoma cell line, PMID 26510981